Iron-sulfur cluster biosynthesis in Helicobacter pylori (strain ATCC 700392 / 26695) (Campylobacter pylori)

Class: Cofactor biosynthesis

Member: Cysteine desulfurase IscS, gene iscS (HP_0220), UniProt O25008, EC 2.8.1.7
  (sulfur carrier)-H + L-cysteine = (sulfur carrier)-SH + L-alanine [RHEA:43892]
  Cofactors: pyridoxal 5'-phosphate
  Location: Cytoplasm
  Evidence for the pathway: by sequence model
